A KEGG ortholog group

Reactions catalysed
  O-Phospho-L-serine + 2-Oxoglutarate <=> 3-Phosphonooxypyruvate + L-Glutamate (R04173)
  O-Phospho-4-hydroxy-L-threonine + 2-Oxoglutarate <=> 2-Oxo-3-hydroxy-4-phosphobutanoate + L-Glutamate (R05085)

Pathways
  Glycine, serine and threonine metabolism (map00260)
  Cysteine and methionine metabolism (map00270)
  Methane metabolism (map00680)
  Vitamin B6 metabolism (map00750)
  Metabolic pathways (map01100)
  Biosynthesis of secondary metabolites (map01110)
  Microbial metabolism in diverse environments (map01120)
  Carbon metabolism (map01200)
  Biosynthesis of amino acids (map01230)
  Biosynthesis of cofactors (map01240)

Modules
  Serine biosynthesis, glycerate-3P => serine (M00020)
  Pyridoxal phosphate biosynthesis, erythrose-4P => pyridoxal-P (M00124)

Diseases
  Phosphoserine aminotransferase deficiency (H01082)
  Neu-Laxova syndrome (H02117)

Functional classification
  KEGG Orthology (KO) > Brite Hierarchies > Protein families: metabolism > Amino acid related enzymes
  Enzymes > 2. Transferases > 2.6  Transferring nitrogenous groups > 2.6.1  Transaminases > 2.6.1.52  phosphoserine transaminase
  Amino acid related enzymes > Aminotransferase (transaminase) > Class V

The ortholog described above: phosphoserine aminotransferase
KEGG ortholog K00831
Symbol: serC, PSAT1
EC: 2.6.1.52

Genes in model organisms
  Homo sapiens (human): PSAT1
  Mus musculus (house mouse): Psat1
  Drosophila melanogaster (fruit fly): CG11899
  Caenorhabditis elegans (nematode): F26H9.5
  Saccharomyces cerevisiae (budding yeast): SER1
  Arabidopsis thaliana (thale cress): AT2G17630, PSAT
  Escherichia coli K-12 MG1655: serC
  Bacillus subtilis subsp. subtilis 168: serC
  Rattus norvegicus (rat): Psat1
  Danio rerio (zebrafish): psat1
  Schizosaccharomyces pombe (fission yeast): ser1
  Oryza sativa japonica (Japanese rice): 9270715
  Mycobacterium tuberculosis H37Rv: serC
  Pseudomonas aeruginosa PAO1: serC

Cross-references
  COG: COG1932
  GO: 0004648

References
  Baek JY et al. Characterization of human phosphoserine aminotransferase involved in the phosphorylated pathway of L-serine biosynthesis. Biochem J 373:191-200 (2003) doi:10.1042/BJ20030144
